MNXR104625: Succinate transport via sodium symport

Reaction: succinate (MNXM25) [side 1] + 3 Na(+) (MNXM27) [side 1] = succinate (MNXM25) [side 2] + 3 Na(+) (MNXM27) [side 2]
Mass and charge balanced. Transport between compartments.
Compounds:
- succinate (MNXM25; chebi:30031), C4H4O4, charge -2, SMILES O=C([O-])CCC(=O)[O-]
- Na(+) (MNXM27; chebi:29101), Na, charge 1, SMILES [Na+]

The same reaction in each source database:
- BiGG SUCCt4_3 (Succinate transport via sodium symport): 3 Sodium [cytosol] + Succinate [cytosol] = 3 Sodium [extracellular] + Succinate [extracellular]
- Rhea 71919: succinate(out) + 3 Na(+)(out) = succinate(in) + 3 Na(+)(in)
- SABIO-RK 15268#1 (15268): 3 Na+ [inside] + Succinate [inside] <=> 3 Na+ [outside] + Succinate [outside]
- VMH HMR_4938: 3 Sodium [extracellular] + Succinate [extracellular] => 3 Sodium [cytosol] + Succinate [cytosol]
